MNXR140263: reaction in the MetaNetX namespace

Reaction: ethanol (MNXM1108092) + 2 an oxidized c-type cytochrome (MNXM230) = 2 H(+) (MNXM1) + 2 a reduced c-type cytochrome (MNXM731959) + acetaldehyde (MNXM75)
Mass and charge balanced.
Compounds:
- ethanol (MNXM1108092; chebi:16236), C2H6O, charge 0, SMILES CCO
- an oxidized c-type cytochrome (MNXM230; metacycM:Cytochromes-C-Oxidized), C34H32FeN4O4S2*2, charge -1, SMILES [*]SC(C)C1=C(C)C2=CC3=C(C(C)S[*])C(C)=C4C=C5C(C)=C(CCC(=O)[O-])C6=[N+]5[Fe-]5(N7C(=CC1=[N+]25)C(C)=C(CCC(=O)[O-])C7=C6)N43
- H(+) (MNXM1; mnx:PROTON), H, charge 1, SMILES [H+]
- a reduced c-type cytochrome (MNXM731959; metacycM:Cytochromes-C-Reduced), C34H32FeN4O4S2*2, charge -2, SMILES [*]SC(C)C1=C(C)C2=CC3=C(C(C)S[*])C(C)=C4C=C5C(C)=C(CCC(=O)[O-])C6=[N+]5[Fe-2]5(N7C(=CC1=[N+]25)C(C)=C(CCC(=O)[O-])C7=C6)N43
- acetaldehyde (MNXM75; chebi:15343), C2H4O, charge 0, SMILES CC=O

The same reaction in each source database:
- MetaCyc RXN-12491: ethanol + 2 an oxidized c-type cytochrome = acetaldehyde + 2 a reduced c-type cytochrome + 2 H+
